MRPS22: pathway-derived functional interactions
Reactome functional interaction network. Organism: Homo sapiens.

MRPS22 acts on [catalysis, same complex, shared input] GADD45GIP1, MRPL1, MRPL10, MRPL11, MRPL12, MRPL13, MRPL14, MRPL15, MRPL16, MRPL17, MRPL18, MRPL19, MRPL2, MRPL20, MRPL21, MRPL22, MRPL23, MRPL24, MRPL27, MRPL28, MRPL3, MRPL30, MRPL32, MRPL33, MRPL34, MRPL35, MRPL36, MRPL37, MRPL38, MRPL39, MRPL4, MRPL40, MRPL41, MRPL42, MRPL43, MRPL44, MRPL45, MRPL46, MRPL47, MRPL48, MRPL49, MRPL50, MRPL51, MRPL52, MRPL53, MRPL54, MRPL55, MRPL57, MRPL58, MRPL9, OXA1L.
MRPS22 is functionally linked, without direction, to [same complex, shared input] GFM1, GFM2, MRRF, MTIF2, MTIF3, MTRF1L, TUFM.
MRPS22 is functionally linked, without direction, to [same complex] AURKAIP1, CHCHD1, DAP3, ERAL1, KGD4, MRPS10, MRPS11, MRPS12, MRPS14, MRPS15, MRPS16, MRPS17, MRPS18A, MRPS18B, MRPS18C, MRPS2, MRPS21, MRPS23, MRPS24, MRPS25, MRPS26, MRPS27, MRPS28, MRPS30, MRPS31, MRPS33, MRPS34, MRPS35, MRPS5, MRPS6, MRPS7, MRPS9, PTCD3.